Relations of Homo sapiens ZMAT3 in Comparative Toxicogenomics Database, through Pathway Commons
This database curates links between chemicals and genes. Its gene-to-gene pairs are inferred by rule, often only because both genes are linked to the same chemical, so the cited papers may not show a direct effect.

ZMAT3 has its expression controlled by INS [PMID 28628672]; NOG [PMID 27188386]; TP53 [PMID 17982676].
ZMAT3 is affected by (-)-demecolcine [PMID 23649840]; 3-isobutyl-1-methyl-7H-xanthine [PMID 28628672]; 3-methylcholanthrene [PMID 20348232]; 5-aza-2'-deoxycytidine [PMID 23300844]; 5-fluorouracil [PMID 17982676]; Copper [PMID 30911355]; Nutlin-3 [PMID 16439685]; Resveratrol [PMID 23557933]; Salinomycin [PMID 19682730]; Vincristine [PMID 23649840]; adefovir pivoxil [PMID 25596134]; aflatoxin B1 [PMID 15890375, 19770486, 20106945, 21641981, 23052194, 25378103 and 1 more]; atrazine [PMID 22378314]; belinostat [PMID 27188386]; benzo[a]pyrene [PMID 14625279, 19770486, 21632981, 21964900, 22228805, 22316170 and 4 more]; benzo[a]pyrene diol epoxide I [PMID 20018196]; benzo[e]pyrene [PMID 30157460]; bicalutamide [PMID 15638997]; bisphenol A [PMID 29097150, 33670352, 34947998]; bisphenol F [PMID 28628672]; butan-1-ol [PMID 29432896]; cadmium dichloride [PMID 25596134]; carbamazepine [PMID 25979313]; chelator [PMID 30911355]; chloroacetaldehyde [PMID 25596134].
ZMAT3 is affected by cidofovir anhydrous [PMID 25596134]; cisplatin [PMID 21151649, 21532991, 21858171, 23300844, 25596134, 27594783]; cobalt dichloride [PMID 19376846]; daunorubicin [PMID 26537877, 28940058]; dexamethasone [PMID 28628672]; dioxygen [PMID 25596134]; dorsomorphin [PMID 27188386]; doxorubicin [PMID 16439685, 26537877, 28940058, 29803840]; entinostat [PMID 27188386]; ethyl methanesulfonate [PMID 23649840]; etoposide [PMID 29397400]; formaldehyde [PMID 23649840]; ibuprofen [PMID 25596134]; ifosfamide [PMID 25596134]; indometacin [PMID 28628672]; iron dichloride [PMID 35984750]; mercury dibromide [PMID 26272509, 27188386]; methapyrilene [PMID 30157460]; methyl methanesulfonate [PMID 23649840]; methylmercury chloride [PMID 23179753, 26272509, 27188386, 28001369]; mitoxantrone [PMID 26537877, 28940058]; ochratoxin A [PMID 30559759]; paracetamol [PMID 22230336, 26690555]; phenylmercury acetate [PMID 26272509, 27188386]; piroxicam [PMID 21858171].
ZMAT3 is affected by potassium bromate [PMID 30559759]; quercetin [PMID 21632981]; sunitinib [PMID 31533062]; temozolomide [PMID 31758290]; testosterone [PMID 33359661]; thapsigargin [PMID 22378314]; trichostatin A [PMID 24935251, 26272509, 27188386]; tunicamycin [PMID 22378314]; urethane [PMID 28818685]; valproic acid [PMID 19101580, 23179753, 24935251, 25979313, 27188386, 29154799]; vorinostat [PMID 27188386].
ZMAT3 is in a complex with AHR.